YBL036C (SGD:S000000132)
GO-CAM causal activity model. Organism: Saccharomyces cerevisiae S288C.

Annotated activities:
- YBL036C has pyridoxal phosphate binding [direct assay: PMID 12499548]
Other statements:
- YBL036C has no recorded location [no data found: GO_REF:0000015]